Reaction: H(+) (MNXM1) [side 1] + 1,2-di-(9Z,12Z,15Z-octadecatrienoyl)-sn-glycero-3-phosphoethanolamine (MNXM32583) [side 2] + ADP (MNXM40333) [side 1] + phosphate (MNXM9) [side 1] = 1,2-di-(9Z,12Z,15Z-octadecatrienoyl)-sn-glycero-3-phosphoethanolamine (MNXM32583) [side 1] + ATP (MNXM3) [side 1] + H2O (WATER) [side 1]
Mass and charge balanced. Transport between compartments.
Compounds:
- H(+) (MNXM1; mnx:PROTON), H, charge 1, SMILES [H+]
- 1,2-di-(9Z,12Z,15Z-octadecatrienoyl)-sn-glycero-3-phosphoethanolamine (MNXM32583; chebi:189858), C41H70NO8P, charge 0, SMILES CC/C=C\C/C=C\C/C=C\CCCCCCCC(=O)OC[C@H](COP(=O)([O-])OCC[NH3+])OC(=O)CCCCCCC/C=C\C/C=C\C/C=C\CC
- ADP (MNXM40333; chebi:456216), C10H12N5O10P2, charge -3, SMILES NC1=NC=NC2=C1N=CN2[C@@H]1O[C@H](COP(=O)([O-])OP(=O)([O-])[O-])[C@@H](O)[C@H]1O
- phosphate (MNXM9; chebi:43474), HO4P, charge -2, SMILES [H]OP(=O)([O-])[O-]
- ATP (MNXM3; chebi:30616), C10H12N5O13P3, charge -4, SMILES NC1=NC=NC2=C1N=CN2[C@@H]1O[C@H](COP(=O)([O-])OP(=O)([O-])OP(=O)([O-])[O-])[C@@H](O)[C@H]1O
- H2O (WATER; mnx:WATER), H2O, charge 0, SMILES [H]O[H]

The same reaction in each source database:
- ModelSEED: H2O [inside] + ATP [inside] + 1,2-(9Z,12Z,15Z-octadecatrienoyl)-sn-glycero-3-phosphoethanolamine [inside] = ADP [inside] + Phosphate [inside] + H+ [inside] + 1,2-(9Z,12Z,15Z-octadecatrienoyl)-sn-glycero-3-phosphoethanolamine [outside]

Names: Mg2+-ATPase; 3.6.3.1-RXN.ce.metaexp.CPD-8297_CPD-8297; ATP phosphohydrolase (phospholipid-flipping); aminophospholipid-transporting ATPase; flippase; phospholipid-translocating ATPase
EC numbers: 3.6.3.1 (Transferred entry: 7.6.2.1)
Source identifiers: ModelSEED rxn18256
MetaNetX MNXR174583
